MNXR158036: 3-hydroxacyl-CoA dehydrogenase (12:2 3-hydroxy-(5Z,8Z))

Reaction: 3-hydroxy-(5Z,8Z)-dodecadienoyl-CoA + NAD(+) = 3-oxo-(5Z,8Z)-dodecadienoyl-CoA + NADH
Not balanced or not checked.
Compounds:
- 3-hydroxy-(5Z,8Z)-dodecadienoyl-CoA (MNXM1091772; biggM:3hdd58coa)
- NAD(+) (MNXM8; chebi:57540), C21H26N7O14P2, charge -1, SMILES NC(=O)C1=CC=C[N+]([C@@H]2O[C@H](COP(=O)([O-])OP(=O)([O-])OC[C@H]3O[C@@H](N4C=NC5=C4N=CN=C5N)[C@H](O)[C@@H]3O)[C@@H](O)[C@H]2O)=C1
- 3-oxo-(5Z,8Z)-dodecadienoyl-CoA (MNXM1091868; biggM:3odd58coa)
- NADH (MNXM10; chebi:57945), C21H27N7O14P2, charge -2, SMILES NC(=O)C1=CN([C@@H]2O[C@H](COP(=O)([O-])OP(=O)([O-])OC[C@H]3O[C@@H](N4C=NC5=C4N=CN=C5N)[C@H](O)[C@@H]3O)[C@@H](O)[C@H]2O)C=CC1

The same reaction in each source database:
- BiGG HADH122_3H5Z8Z_m (3-hydroxacyl-CoA dehydrogenase (12:2 3-hydroxy-(5Z,8Z))): H+ + Nicotinamide adenine dinucleotide - reduced + 3-oxo-(5Z,8Z)-dodecadienoyl-CoA = Nicotinamide adenine dinucleotide + 3-hydroxy-(5Z,8Z)-dodecadienoyl-CoA
